Curated chemical-gene interactions, Comparative Toxicogenomics Database
Organism: Rattus norvegicus

Effects on cell and tissue processes:
- [Genistein affects malate metabolic process] which results in decreased abundance of the compound, in Plasma (PMID 39954026)

Compound: Malates (MeSH D008293)
